5,6alpha-Epoxy-5alpha-cholestane (cpd16316) in ModelSEED biochemistry

formula C27H46O, charge 0, mass 386.0; SMILES CC(C)CCC[C@@H](C)[C@H]1CC[C@H]2[C@@H]3C[C@@H]4O[C@@]45CCCC[C@]5(C)[C@H]3CC[C@]12C; InChIKey OJFSRAVBTAGBIM-UXWTYBCRSA-N

KEGG C05423

Formed in:
- NADPH + O2 + H+ + 5-Cholestene => H2O + NADP + 5,6alpha-Epoxy-5alpha-cholestane (rxn11621, EC 1.14.13.-)
Consumed in:
- H2O + 5,6alpha-Epoxy-5alpha-cholestane <=> 5alpha-Cholestan-5alpha,6beta-diol (rxn11623, EC 3.3.2.-)